MNXR200874: reaction in the MetaNetX namespace

Reaction: NADH + 2 H(+) + 2-dehydro-3-deoxy-D-gluconate = 3-deoxyglucosone + NAD(+) + H2O
Mass and charge balanced.
Compounds:
- NADH (MNXM10; chebi:57945), C21H27N7O14P2, charge -2, SMILES NC(=O)C1=CN([C@@H]2O[C@H](COP(=O)([O-])OP(=O)([O-])OC[C@H]3O[C@@H](N4C=NC5=C4N=CN=C5N)[C@H](O)[C@@H]3O)[C@@H](O)[C@H]2O)C=CC1
- H(+) (MNXM1; mnx:PROTON), H, charge 1, SMILES [H+]
- 2-dehydro-3-deoxy-D-gluconate (MNXM440; chebi:57990), C6H9O6, charge -1, SMILES O=C([O-])C(=O)C[C@H](O)[C@H](O)CO
- 3-deoxyglucosone (MNXM734880; chebi:60777), C6H10O5, charge 0, SMILES O=CC(=O)C[C@H](O)[C@H](O)CO
- NAD(+) (MNXM8; chebi:57540), C21H26N7O14P2, charge -1, SMILES NC(=O)C1=CC=C[N+]([C@@H]2O[C@H](COP(=O)([O-])OP(=O)([O-])OC[C@H]3O[C@@H](N4C=NC5=C4N=CN=C5N)[C@H](O)[C@@H]3O)[C@@H](O)[C@H]2O)=C1
- H2O (WATER; mnx:WATER), H2O, charge 0, SMILES [H]O[H]

The same reaction in each source database:
- Rhea 67244: 3-deoxyglucosone + NAD(+) + H2O = 2-dehydro-3-deoxy-D-gluconate + NADH + 2 H(+)
